rna polymerase iii transcription

Organism: Homo sapiens
Source: BioCarta (as imported by the Pathway Interaction Database) rnapol3pathway

Outcomes:
- transcription termination: activated by: La (SSB)
- transcription termination: activated by: transcription initiation
- transcription initiation: activated by: TFIIIB/TFIIIC

Steps (the source gives no order; links and order are inferred where one step's product is used by another):

Reaction 1: Complex assembly
Inputs: GTF3C1 + 2 GTF3C5 + GTF3C4 + GTF3C3
Outputs: TFIIIC
Compartment: nucleus
Where:
  TFIIIC = complex of GTF3C1, GTF3C3, 2 GTF3C5, GTF3C4
Next: step 2

Reaction 2: Complex assembly
Inputs: TBP (NR3C1) + Brf (BRF1) + BDP1 + TFIIIC
Outputs: TFIIIB/TFIIIC
Compartment: nucleus
Where:
  TFIIIB/TFIIIC = complex of GTF3C1, GTF3C3, TBP (NR3C1), 2 GTF3C5, Brf (BRF1), BDP1, GTF3C4
Next: transcription initiation

Genes (8): BDP1, BRF1, GTF3C1, GTF3C3, GTF3C4, GTF3C5, NR3C1, SSB